Quillaic acid 3-O-beta-D-glucuronide + UDP-alpha-D-galactose <=> Quillaic acid 3-O-beta-D-galactosyl-1,2-beta-D-glucuronide + UDP
KEGG reaction R13152

Equation:
Quillaic acid 3-O-beta-D-glucuronide + UDP-alpha-D-galactose <=> Quillaic acid 3-O-beta-D-galactosyl-1,2-beta-D-glucuronide + UDP

Compounds:
* UDP (C00015, C9H14N2O12P2)
* UDP-alpha-D-galactose (C00052, C15H24N2O17P2)
* Quillaic acid 3-O-beta-D-glucuronide (C22652, C36H54O11)
* Quillaic acid 3-O-beta-D-galactosyl-1,2-beta-D-glucuronide (C22653, C42H64O16)

Substrate-product pairs:
* Quillaic acid 3-O-beta-D-glucuronide / Quillaic acid 3-O-beta-D-galactosyl-1,2-beta-D-glucuronide (RC00049)

Pathways:
* Biosynthesis of various plant secondary metabolites (map00999)
* Metabolic pathways (map01100)
* Biosynthesis of secondary metabolites (map01110)

Modules:
* QS-7 biosynthesis, 2,3-epoxysqualene => QS-7 (M00971)

Enzymes:
* (EC 2.4.1.-)

Orthologs:
* quillaic acid 3-O-GlcA beta-1,2-galactosyltransferase (UGT73CU3, K26484)

Comment:
* QA-3-O-glucuronoside-beta-1,2-galactosyltransferase

References:
* Reed J et al. Elucidation of the pathway for biosynthesis of saponin adjuvants from the soapbark tree. Science 379:1252-1264 (2023) PMID:36952412
